Histidine degradation
KEGG network element N01727, Homo sapiens
Type: Reference

Definition
His -- HAL >> UROC1 >> AMDHD1 >> FTCD -> Glu

Steps
1. His (L-Histidine) is converted or moved to Glu (L-Glutamate) by HAL, then UROC1, then AMDHD1, then FTCD.

Metabolites
* L-Histidine (C00135)
* L-Glutamate (C00025)

Genes
* HAL; histidine ammonia-lyase (GeneID 3034)
* UROC1; urocanate hydratase 1 (GeneID 131669)
* AMDHD1; amidohydrolase domain containing 1 (GeneID 144193)
* FTCD; formimidoyltransferase cyclodeaminase (GeneID 10841)

Network maps
* Histidine metabolism (nt06037)

Pathways
* Histidine metabolism (hsa00340)

References
* Hilton JF et al. The molecular basis of glutamate formiminotransferase deficiency. Hum Mutat 22:67-73 (2003) PMID:12815595
